# lactaldehyde dehydrogenase
EC 1.2.1.22
Class: Oxidoreductases > Acting on the aldehyde or oxo group of donors > With NAD+ or NADP+ as acceptor
Systematic name: (S)-lactaldehyde:NAD+ oxidoreductase
Also called: L-lactaldehyde:NAD oxidoreductase; nicotinamide adenine dinucleotide (NAD)-linked dehydrogenase

Reaction:
(S)-lactaldehyde + NAD+ + H2O = (S)-lactate + NADH + 2 H+

Reactions in KEGG:
Methylglyoxal + NAD+ + H2O <=> Pyruvate + NADH + H+ (R00203)
(S)-Lactaldehyde + NAD+ + H2O <=> (S)-Lactate + NADH + H+ (R01446)

Substrates:
(S)-lactaldehyde; NAD+; H2O

Products:
(S)-lactate; NADH; H+

Pathways:
Pyruvate metabolism (map00620)
Metabolic pathways (map01100)
Microbial metabolism in diverse environments (map01120)

Orthologs:
lactaldehyde dehydrogenase (K19266)
lactaldehyde dehydrogenase / glycolaldehyde dehydrogenase (aldA, K07248): E. coli aldA

History:
EC 1.2.1.22 created 1972

References:
Rembold H and Simmersbach F. Catabolism of pteridine cofactors. II. A specific pterin deaminase in rat liver. Biochim Biophys Acta 184:589-96 (1969) PMID:5821022
Sridhara S and Wu TT. Purification and properties of lactaldehyde dehydrogenase from Escherichia coli. J Biol Chem 244:5233-8 (1969) PMID:4310089
